A KEGG ortholog group

[Functional classification]
KEGG Orthology (KO) > Brite Hierarchies > Protein families: genetic information processing > Transcription factors
Transcription factors > Prokaryotic type > Helix-turn-helix > LacI family

Name of this ortholog: LacI family transcriptional regulator, purine nucleotide synthesis repressor
KEGG ortholog K03604
Symbol: purR

[Genes in model organisms]
Escherichia coli K-12 MG1655: purR

[Cross-references]
COG: COG1609

[References]
Meng LM et al. Autoregulation of PurR repressor synthesis and involvement of purR in the regulation of purB, purC, purL, purMN and guaBA expression in Escherichia coli. Eur J Biochem 187:373-9 (1990) PMID:2404765
